Organism: Klebsiella variicola (strain 342) (Klebsiella pneumoniae)

Member: Phosphate acyltransferase, gene plsX (KPK_3468), UniProt B5XXI0, EC 2.3.1.274
  a fatty acyl-[ACP] + phosphate = an acyl phosphate + holo-[ACP] [RHEA:42292]
  Location: Cytoplasm
  Function: Catalyzes the reversible formation of acyl-phosphate (acyl-PO(4)) from acyl-[acyl-carrier-protein] (acyl-ACP). This enzyme utilizes acyl-ACP as fatty acyl donor, but not acyl-CoA.
  Evidence for the pathway: by sequence model
Member: Glycerol-3-phosphate acyltransferase, gene plsY (KPK_0657), UniProt B5XU32, EC 2.3.1.275
  an acyl phosphate + sn-glycerol 3-phosphate = a 1-acyl-sn-glycero-3-phosphate + phosphate [RHEA:34075]
  Location: Cell inner membrane; Multi-pass membrane protein
  Evidence for the pathway: by sequence model

Pathway: phospholipid metabolism (lipid metabolism) in Klebsiella variicola (strain 342) (Klebsiella pneumoniae).
